MAGED1-PJA1 complex
Homo sapiens, CORUM

Functions: ubiquitin ligase complex
Disease: MAGED1 is highly expressed in breast cancer (PMID: 30185218).
Cell line: HEK293 cells
Purification: coimmunoprecipitation; tandem affinity purification
Reference: PMID 20864041

Subunits (2):
- MAGED1 (MAGE family member D1): Melanoma-associated antigen D1
- PJA1 (praja ring finger ubiquitin ligase 1): E3 ubiquitin-protein ligase Praja-1
